CPLANE2
Type: protein
Organism: Homo sapiens
Identifier: Q9BU20
Protein name: Ciliogenesis and planar polarity effector 2

Curated causal relations that act on it:
1. CPLANE complex (complex: FUZ, WDPCP, INTU) up-regulates the activity of CPLANE2 by binding.
  Evidence (PMID 35740972; Homo sapiens): Some gene complexes, such as BBSome or CPLANE (ciliogenesis and planar polarity effector), have been linked to ciliogenesis. CPLANE complex is composed of INTU, FUZ and WDPCP, which bind to JBTS17 and RSG1 for cilia formation.